Moore2023 - Gloeocapsopsis dulcis model  (BioModels MODEL2303050001): Amino sugar and nucleotide sugar metabolism
Organism: Gloeocapsopsis dulcis
25 reactions.
The model assigns no subsystems; reactions are grouped by the KEGG pathway of their KEGG reaction, so a group may be only a fragment of its pathway.

1. Acetyl-CoA:D-glucosamine-1-phosphate N-acetyltransferase (rxn03638_c0), EC 2.3.1.157
   Acetyl-CoA + D-Glucosamine1-phosphate -> CoA + H+ + N-Acetyl-D-glucosamine1-phosphate  (cytosol)
   Rhea 13728; KEGG R05332; MetaNetX MNXR138455, MNXR109490

2. UTP:N-acetyl-alpha-D-glucosamine-1-phosphate uridylyltransferase (rxn00293_c0), EC 2.7.7.23
   UTP + N-Acetyl-D-glucosamine1-phosphate -> PPi + UDP-N-acetylglucosamine  (cytosol)
   Rhea 13512, 13510; KEGG R00416; MetaNetX MNXR138899, MNXR106519

3. Phosphoenolpyruvate:UDP-N-acetyl-D-glucosamine 1-carboxyvinyl-transferase (rxn00461_c0), EC 2.5.1.7
   UDP-N-acetylglucosamine + Phosphoenolpyruvate -> Phosphate + UDP-N-acetylglucosamine enolpyruvate  (cytosol)
   Rhea 18682, 18684; KEGG R00660; MetaNetX MNXR105032

4. UDP-N-acetylmuramate:NADP+ oxidoreductase (rxn02285_c0), EC 1.1.1.158, 1.3.1.98
   NADP + UDP-MurNAc <-> NADPH + H+ + UDP-N-acetylglucosamine enolpyruvate  (cytosol)
   Rhea 12251, 12250; KEGG R03192; MetaNetX MNXR141983, MNXR105041

5. UDP-N-acetyl-D-glucosamine 2-epimerase (rxn00292_c0), EC 5.1.3.14, 3.2.1.183
   H2O + UDP-N-acetylglucosamine -> UDP + N-Acetyl-D-mannosamine  (cytosol)
   Rhea 30686; KEGG R00414; MetaNetX MNXR105025

6. UDP-N-acetyl-D-glucosamine 2-epimerase (rxn00297_c0), EC 5.1.3.14
   UDP-N-acetylglucosamine <-> UDP-N-acetyl-D-mannosamine  (cytosol)
   Rhea 17216; KEGG R00420; MetaNetX MNXR105024, MNXR141025

7. GDP-L-fucose:NADP+ 4-oxidoreductase (3,5-epimerizing) (rxn03962_c0), EC 1.1.1.271
   NADP + GDP-L-fucose <-> NADPH + H+ + GDP-4-dehydro-D-rhamnose  (cytosol)
   Rhea 18888; KEGG R05692; MetaNetX MNXR138477

8. D-Glucosamine 1-phosphate 1,6-phosphomutase (rxn01485_c0), EC 5.4.2.10
   D-Glucosamine1-phosphate <-> D-Glucosamine phosphate  (cytosol)
   Rhea 23427; KEGG R02060; MetaNetX MNXR102526

9. N-Acetyl-D-glucosamine-6-phosphate amidohydrolase (rxn01484_c0), EC 3.5.1.25
   H2O + N-Acetyl-D-glucosamine 6-phosphate <-> Acetate + D-Glucosamine phosphate  (cytosol)
   Rhea 22939, 22937; KEGG R02059; MetaNetX MNXR95528

10. L-glutamine:D-fructose-6-phosphate isomerase (deaminating) (rxn00555_c0), EC 2.6.1.16
   L-Glutamine + D-fructose-6-phosphate <-> L-Glutamate + D-Glucosamine phosphate  (cytosol)
   Rhea 13238, 13240; KEGG R00768; MetaNetX MNXR138476

11. ATP:D-galactose 1-phosphotransferase (rxn00808_c0), EC 2.7.1.6
   ATP + Galactose -> ADP + H+ + D-Galactose 1-phosphate  (cytosol)
   KEGG R01092; MetaNetX MNXR99985

12. UDPglucose:alpha-D-galactose-1-phosphate uridylyltransferase (rxn00701_c0), EC 2.7.7.12
   UDP-glucose + D-Galactose 1-phosphate <-> UDP-galactose + Glucose-1-phosphate  (cytosol)
   KEGG R00955; MetaNetX MNXR138916, MNXR105090

13. UDPglucose 4-epimerase (rxn00214_c0), EC 5.1.3.2
   UDP-glucose <-> UDP-galactose  (cytosol)
   Rhea 22171; KEGG R00291; MetaNetX MNXR105057, MNXR138907

14. UTP:alpha-D-glucose-1-phosphate uridylyltransferase (rxn00213_c0), EC 2.7.7.9
   UTP + Glucose-1-phosphate -> PPi + UDP-glucose  (cytosol)
   Rhea 19892; KEGG R00289; MetaNetX MNXR140068, MNXR100022

15. UDP-glucose:NAD+ 6-oxidoreductase (rxn00211_c0), EC 1.1.1.22
   H2O + 2 NAD + UDP-glucose <-> 2 NADH + 3 H+ + UDPglucuronate  (cytosol)
   Rhea 23597, 23599; KEGG R00286; MetaNetX MNXR105063

16. ATP:alpha-D-glucose-1-phosphate adenylyltransferase (rxn00695_c0), EC 2.7.7.27
   ATP + Glucose-1-phosphate -> PPi + ADPglucose  (cytosol)
   Rhea 12121, 12123; KEGG R00948; MetaNetX MNXR100243, MNXR140067

17. CTP:alpha-D-glucose-1-phosphate cytidylyltransferase (rxn00702_c0), EC 2.7.7.33
   CTP + Glucose-1-phosphate -> PPi + CDP-glucose  (cytosol)
   Rhea 18216; KEGG R00956; MetaNetX MNXR99842, MNXR139954

18. UTP:alpha-D-galactose-1-phosphate uridylyltransferase (rxn00355_c0), EC 2.7.7.10
   UTP + D-Galactose 1-phosphate -> PPi + UDP-galactose  (cytosol)
   KEGG R00502; MetaNetX MNXR138471, MNXR100014

19. N-acetylmuramate 6-phosphate hydro-lyase (N-acetyl-D-glucosamine 6-phosphate forming) (rxn08044_c0), EC 4.2.1.126
   H2O + MurNAc 6-phosphate <-> H+ + D-Lactate + N-Acetyl-D-glucosamine 6-phosphate  (cytosol)
   KEGG R08555; MetaNetX MNXR95273

20. N-Acetyl-D-glucosamine 6-phosphate 2-epimerase (rxn01506_c0), EC 5.1.3.9
   N-Acetyl-D-glucosamine 6-phosphate <-> N-Acetylmannosamine 6-phosphate  (cytosol)
   Rhea 25259, 25260; KEGG R02087; MetaNetX MNXR95804

21. chitobiose N-acetylglucosaminohydrolase (rxn00016_c0), EC 3.2.1.52
   H2O + Chitobiose -> 2 N-Acetyl-D-glucosamine  (cytosol)
   Rhea 30674; KEGG R00022; MetaNetX MNXR95628

22. D-Mannose 6-phosphate 1,6-phosphomutase (rxn01329_c0), EC 5.4.2.8
   D-mannose-6-phosphate <-> D-Mannose1-phosphate  (cytosol)
   Rhea 11143; KEGG R01818; MetaNetX MNXR138640, MNXR101729

23. GDP:D-mannose-1-phosphate guanylyltransferase (rxn00640_c0), EC 2.7.7.22
   GDP + D-Mannose1-phosphate -> Phosphate + GDP-mannose  (cytosol)
   Rhea 12908; KEGG R00883; MetaNetX MNXR101376, MNXR138573

24. GDP-mannose 4,6-hydro-lyase (GDP-4-dehydro-6-deoxy-D-mannose-forming) (rxn00642_c0), EC 4.2.1.47
   GDP-mannose -> H2O + GDP-4-dehydro-D-rhamnose  (cytosol)
   Rhea 23823, 23821; KEGG R00888; MetaNetX MNXR100377

25. GTP:alpha-D-mannose-1-phosphate guanylyltransferase (rxn00641_c0), EC 2.7.7.13
   GTP + D-Mannose1-phosphate -> PPi + GDP-mannose  (cytosol)
   Rhea 15232; KEGG R00885; MetaNetX MNXR138572, MNXR101375